Pathway: FAD biosynthesis
Organism: Methanobrevibacter ruminantium (strain ATCC 35063 / DSM 1093 / JCM 13430 / OCM 146 / M1) (Methanobacterium ruminantium)

Class: Cofactor biosynthesis

Sub-pathway: FAD from FMN
Step 1 of 1: FAD synthase, gene ribL (mru_1718), UniProt D3DZ18, EC 2.7.7.2
  FMN + ATP + H(+) = FAD + diphosphate [RHEA:17237]
  Cofactors: a divalent metal cation
  Function: Catalyzes the transfer of the AMP portion of ATP to flavin mononucleotide (FMN) to produce flavin adenine dinucleotide (FAD) coenzyme.
  Evidence for the pathway: by sequence model
